TRP Channels as Molecular Targets to Relieve Endocrine-Related Diseases
TRP Channels as Molecular Targets to Relieve Endocrine-Related Diseases. Yusheng Liu, et al. Front Mol Biosci. 2022;9:895814. PMC9095829, F10

TRPC3 and TRPC5 mediate breast cancer cell proliferation and drug resistance. Ca2+ entry through TRPC3 and TRPC5 channels, via calmodulin-calcineurin dependent NFAT signal pathway, upregulating IL-8 and P-gp expression respectively. IL-8 mediates BCSC proliferation through CXC receptor 2. Up-regulated P-gp expels intracellular ADM into the extracellular matrix, leading to drug resistance.

Candidate Homo sapiens genes, from OCR of the figure and alias matching: CXCR2, TRPC3, TRPC5, ADM
